Pathway: dUMP biosynthesis
Organism: Clostridium botulinum (strain Alaska E43 / Type E3)

Class: Pyrimidine metabolism

Sub-pathway: dUMP from dCTP
Step 1 of 1: dCTP deaminase, dUMP-forming, gene dcd (CLH_2400), UniProt B2UWE6, EC 3.5.4.30
  dCTP + 2 H2O = dUMP + NH4(+) + diphosphate [RHEA:19205]
  Evidence for the pathway: by sequence model
